3,4-dichlorotoluene degradation

Source: MetaCyc pathway diagram

Identifier: PWY-6192

Processes:
1. O2 + H+ + NADH + 3,4-dichlorotoluene => NAD+ + (1R,2S)-3,4-dichloro-6-methylcyclohexa-3,5-diene-1,2-diol
   catalysed by: chlorobenzene dioxygenase (chlorobenzene dioxygenase terminal oxidass ferredoxin subunit, chlorobenzene dioxygenase terminal oxidase large subunit, chlorobenzene dioxygenase terminal oxidase ferredoxin reductase subunit, chlorobenzene dioxygenase terminal oxidase small subunit)
2. NAD+ + (1R,2S)-3,4-dichloro-6-methylcyclohexa-3,5-diene-1,2-diol => NADH + 3,4-dichloro-6-methylcatechol + H+
   catalysed by: TecB
3. 3,4-dichloro-6-methylcatechol + O2 => 2 H+ + 2,3-dichloro-5-methyl-muconate
   catalysed by: chlorocatechol 1,2-dioxygenase
4. 2,3-dichloro-5-methyl-muconate + H+ => 2-chloro-2-(2-chloro-4-methyl-5-oxofuran-2-yl)acetate
   catalysed by: chloromuconate cycloisomerase
5. 2-chloro-2-(2-chloro-4-methyl-5-oxofuran-2-yl)acetate => H+ + chloride + 5-chloro-2-methyl-dienelactone
6. 5-chloro-2-methyl-dienelactone + H2O => H+ + 5-chloro-2-methyl-maleylacetate
   catalysed by: dienelactone hydrolase
